Succinyl-CoA Biosynthesis

Organism: Homo sapiens
Source: Reactome R-HSA-9853506; GO: succinyl-CoA biosynthetic process (GO:1901290)

The mitochondrial alpha-oxoglutarate dehydrogenase complex (αOGDH, αKGDH, OGDHC) catalyzes the reaction of 2-oxoglutarate (2OG), CoASH, and NAD+ to form succinyl-CoA, CO2, and NADH. The enzyme complex ("metabolon") contains multiple copies of three different proteins, E1 (OGDH), E2 (DLST), and E3 (DLD), each with distinct catalytic activities (Reed and Hackert 1990; Zhou et al 2001). Specifically, it is composed of a core of 24 E2 subunits exhibiting octahedral symmetry. To these subunits are bound up to six E1 dimers and to each of these is bound an E3 dimer (Nagy et al., 2021; Skalidis et al., 2023) and to an adaptive MRPS36 unit (Hevler et al., 2023). The reaction starts with the oxidative decarboxylation of 2OG catalyzed by E1alpha and beta (alpha ketoglutarate dehydrogenase). Lipoamide cofactor associated with E2 is reduced at the same time. Next, the succinyl group derived from alpha ketoglutarate is transferred to coenzyme A in two steps catalyzed by E2 (dihydrolipolyl transacetylase). Finally, the oxidized form of lipoamide is regenerated and electrons are transferred to NAD+ in two steps catalyzed by E3 (dihydrolipoyl dehydrogenase). The biochemical details of this reaction have been worked out first with alpha ketoglutarate dehydrogenase complex and subunits purified from bovine tissue (McCartney et al. 1998).
Generation of reactive oxygen species by OGDHC is a major source of mitochondrial oxidative stress under certain pathological conditions.
References, PMID: 9727038, 33684457, 11752427, 37217784, 36854377, 2188967

Parent pathway: Citric acid cycle (TCA cycle)

Steps in order, forming a cycle whose starting point here is arbitrary:

Step 1: OGDH dimer decarboxylates 2-OG
Lipo-K110-DLST + 2OG + H+ => CO2 + SuccinyllipoH2-K110-DLST
Location: mitochondrial matrix
Catalyst: OGDH complex, oxoglutarate dehydrogenase (succinyl-transferring) activity (active unit: OGDH dimer) (EC 1.2.4.2)
Activators (+): ATP | NADH
Negative regulators: Ca2+ | ADP
2-Oxoglutarate dehydrogenase complex (OGDHC) component E1 (OGDH) catalyzes the decarboxylation of alpha-oxoglutarate (αOG), at the same time transferring the resulting succinyl onto the lipoyl moiety of the E2 component (DLST) which gets reduced in the process. The enzyme is a homodimer, with each monomer binding one Ca2+ ion, one Mg2+ ion, and one thiamin molecule (PDB 7WGR; Zhong et al., 2022). OGDH activity is enhanced by ATP and NADH and decreased by Ca2+ and ADP. An alternative substrate of OGDH is 2-oxoadipate, which, in the end, leads to glutaryl-CoA, with a high amount of superoxide/ H2O2 produced as a side product (Armstrong et al., 2014; Nemeria et al., 2014; Nemeria et al., 2017).
Where:
  Lipo-K110-DLST: with N6-lipoyl-L-lysine at 110
  2OG = 2-oxoglutarate(2-)
  SuccinyllipoH2-K110-DLST: with N6-lipoyl-L-lysine at 110
  OGDH complex = complex of 12 lipo-DLST trimer, 6 DLD dimer:2xFAD, 8 OGDH dimer, 6 MRPS36 (KGD4)
  lipo-DLST trimer = complex of 3 Lipo-K110-DLST
  DLD dimer:2xFAD = complex of 2 DLD, 2 FAD
  OGDH dimer = complex of 2 alpha-ketoglutarate dehydrogenase E1 holoenzyme
  alpha-ketoglutarate dehydrogenase E1 holoenzyme = complex of OGDH, TDP, Mg2+, Ca2+
  TDP = thiamine(1+) diphosphate(3-)
References, PMID: 25210035, 35272141, 28435050, 24495017
Follows, from another pathway: IDH3 complex decarboxylates isocitrate (in Citric acid cycle (TCA cycle)); IDH2 dimer decarboxylates isocitrate (in Citric acid cycle (TCA cycle)); NNT dimer transfers proton from NADPH to NAD+ (in Citric acid cycle (TCA cycle)); MDH2 dimer dehydrogenates MAL (in Citric acid cycle (TCA cycle))
Followed by: step 2
Leads on, in another pathway, to: SUCLG1/G2 cleaves succinyl-CoA (in Citric acid cycle (TCA cycle)); Carbonic anhydrase hydrates carbon dioxide (mitochondria) (in Reversible hydration of carbon dioxide); NADH enters the respiratory chain at Complex I (in Respiratory electron transport); H2O + CO2 -> H+ + HCO3- (in Erythrocytes take up carbon dioxide and release oxygen); Carbonic anhydrase hydrates carbon dioxide (plasma membrane) (in Reversible hydration of carbon dioxide); RHAG transports CO2 from extracellular region to cytosol (in Erythrocytes take up carbon dioxide and release oxygen); AQP1 tetramer transports CO2 from extracellular region to cytosol (in Erythrocytes take up carbon dioxide and release oxygen); Carbonic anhydrase hydrates carbon dioxide (cytosol) (in Reversible hydration of carbon dioxide); SUCLG1/A2 cleaves succinyl-CoA (in Citric acid cycle (TCA cycle))

Step 2: DLST transfers succinyl to CoA
SuccinyllipoH2-K110-DLST + CoA => LipoH2-K110-DLST + SUCC-CoA
Location: mitochondrial matrix
Catalyst: OGDH complex, dihydrolipoyllysine-residue succinyltransferase activity (active unit: lipo-DLST trimer) (EC 2.3.1.61)
Dihydrolipoyl succinyl transferase (DLST), the E2 component of the 2-oxoglutarate dehydrogenase metabolon, self-associates into a cubic octamer of homotrimers. The trimer appears to be the minimal conformation for optimal activity. It transfers the succinyl moiety bound to one of its N6-dihydrolipoyllysine residues onto the substrate CoA (Nakano et al., 1994; Nagy et al., 2021). Mutations in DLST can lead to benign pheochromocytomas and paragangliomas (PGL7; MIM:618475; Remacha et al., 2019).
Where:
  CoA = coenzyme A(4-)
  LipoH2-K110-DLST: with N6-lipoyl-L-lysine at 110
  SUCC-CoA = succinyl-CoA(5-)
References, PMID: 33684457, 30929736, 8076640
Follows, from another pathway: CS acetylates OA to citrate (in Citric acid cycle (TCA cycle))
Followed by: step 3

Step 3: DLD dimer dehydrogenates dihydrolipoyl
LipoH2-K110-DLST + NAD => NADH + Lipo-K110-DLST + H+
Location: mitochondrial matrix
Catalyst: OGDH complex, dihydrolipoyl dehydrogenase (NADH) activity (active unit: DLD dimer:2xFAD) (EC 1.8.1.4)
Dihydrolipoyl dehydrogenase (DLD), the E3 component of the 2-oxoglutarate dehydrogenase metabolon, forms a homodimer that catalyzes the dehydrogenation of dihydrolipoyllysine residues by producing NADH from NAD+, with the help of the FAD cofactor (Brautigam et al., 2005). This reaction, in a side reaction not annotated here, is the main source of reactive oxygen species (ROS) in mitochondria (Ambrus et al., 2015). Deficiency of DLD activity due to mutations is a rare genetic disease (DLDD; MIM:246900; see Wongkittichote et al., 2023; reviewed in Ambrus & Adam-Viz, 2017).
References, PMID: 26456061, 37701333, 28579060, 15946682
Followed by: step 1

Participating genes (4): DLD, DLST, KGD4, OGDH